Organism: Pseudomonas aeruginosa PAO1
Source: PAMDB

## Proteins
3-ketoacyl-CoA thiolase (fadA, PA3013); Fatty acid oxidation complex subunit alpha (fadB, PA3014)

## Metabolites
Palmityl-CoA; Coenzyme A; NADH; Tetradecanoyl-CoA; Water; (S)-3-Hydroxytetradecanoyl-CoA; 3-Oxotetradecanoyl-CoA; (2E)-Tetradecenoyl-CoA; Adenosine monophosphate; Hydrogen Ion; Adenosine triphosphate; Myristic acid; NAD; Acetyl-CoA

Pathway: fatty acid oxidation (myristate)